Relations of Homo sapiens INSL6 in Comparative Toxicogenomics Database, through Pathway Commons
This database curates links between chemicals and genes. Its gene-to-gene pairs are inferred by rule, often only because both genes are linked to the same chemical, so the cited papers may not show a direct effect.

INSL6 is affected by Arsenic [PMID 25304211]; CGP 52608 [PMID 28238834]; arsenite(3-) [PMID 23974009]; benzo[a]pyrene [PMID 27901495]; bisphenol A [PMID 31601247]; levonorgestrel [PMID 19074003]; testosterone undecanoate [PMID 19074003].
INSL6 is in a complex with RORA.